HTR1D (5-hydroxytryptamine (serotonin) receptor 1D)
Signalling relations curated in SPIKE. Organism: Homo sapiens.

Member of: Rhodopsin-alpha (family)
Interacts with: S1PR1 (IP) [PMID 16189514]